Drug group: Dibekacin
KEGG drug group DG00611

[Class]
- Antibacterial
- DG01447  Aminoglycoside antibiotic

[Members]
- D07811  Dibekacin (INN)
- D01753  Dibekacin sulfate (JP19)  <JP>

[Comment]
- ATC code: J01GB09 S01AA29
